Organism: Bordetella parapertussis (strain 12822 / ATCC BAA-587 / NCTC 13253)

Member: Fructose-1,6-bisphosphatase class 1, gene fbp (BPP2482), UniProt Q7W7N2, EC 3.1.3.11
  beta-D-fructose 1,6-bisphosphate + H2O = beta-D-fructose 6-phosphate + phosphate [RHEA:11064]
  Cofactors: Mg(2+)
  Location: Cytoplasm
  Evidence for the pathway: by sequence model
Member: Phosphoenolpyruvate carboxykinase [GTP], gene pckG (BPP1368), UniProt Q7WAK8, EC 4.1.1.32
  oxaloacetate + GTP = phosphoenolpyruvate + GDP + CO2 [RHEA:10388]
  Cofactors: Mn(2+)
  Location: Cytoplasm
  Function: Catalyzes the conversion of oxaloacetate (OAA) to phosphoenolpyruvate (PEP), the rate-limiting step in the metabolic pathway that produces glucose from lactate and other precursors derived from the citric acid cycle.
  Evidence for the pathway: by sequence model
Member: Glucose-6-phosphate isomerase, gene pgi (BPP0799), UniProt Q7W197, EC 5.3.1.9
  alpha-D-glucose 6-phosphate = beta-D-fructose 6-phosphate [RHEA:11816]
  Location: Cytoplasm
  Evidence for the pathway: by sequence model
Member: Triosephosphate isomerase, gene tpiA (BPP3426), UniProt Q7W575, EC 5.3.1.1
  D-glyceraldehyde 3-phosphate = dihydroxyacetone phosphate [RHEA:18585]
  Location: Cytoplasm
  Evidence for the pathway: by sequence model

Pathway: gluconeogenesis (carbohydrate biosynthesis) in Bordetella parapertussis (strain 12822 / ATCC BAA-587 / NCTC 13253).
